Iophendylate Drug Metabolism Action Pathway (PW145274)

Organism: Homo sapiens
Category: Drug Action

Compounds and other labels in the diagram:
Iophendylate